# Sex-determining region Y protein (gene SRY, UniProt Q05066, HMDBP08587); also called Testis-determining factor

Organism: Homo sapiens
Location: Cytoplasm; Nucleus speckle
General function: Involved in DNA binding
Specific function: Transcriptional regulator that controls a genetic switch in male development. It is necessary and sufficient for initiating male sex determination by directing the development of supporting cell precursors (pre-Sertoli cells) as Sertoli rather than granulosa cells. In male adult brain involved in the maintenance of motor functions of dopaminergic neurons. Involved in different aspects of gene regulation including promoter activation or repression. Promotes DNA bending. SRY HMG box recognizes DNA by partial intercalation in the minor groove. Also involved in pre-mRNA splicing. Binds to the DNA consensus sequence 5'-[AT]AACAA[AT]-3'
Domains: HMG_box (PF00505)

## Associated metabolites
Guanosine triphosphate

## Gene Ontology
Component: nucleus; intracellular membrane-bounded organelle; membrane-bounded organelle; organelle
Function: sequence-specific dna binding transcription factor activity; binding; dna binding; nucleic acid binding; protein binding
Process: reproductive process; male sex determination; developmental process involved in reproduction; sex determination

## References
PMID 15489334, PMID 15297880, PMID 16904257, PMID 12871148, PMID 15746192, PMID 9054412, PMID 12764225, PMID 1695712, PMID 8434602, PMID 8244390, PMID 7557997, PMID 1425584, PMID 8265659, PMID 8159753, PMID 9525897, PMID 10732804, PMID 11818535, PMID 12970737, PMID 15170344, PMID 15469996, PMID 16762365, PMID 16996051, PMID 16414182, PMID 7774012, PMID 11563911, PMID 16813837, PMID 8257986, PMID 9143916, PMID 2247149, PMID 8353496, PMID 1570829, PMID 1415266, PMID 1339396, PMID 8447323, PMID 1483689, PMID 8105086, PMID 8019555, PMID 7985018, PMID 7717397, PMID 7776083, PMID 9678356, PMID 9521592, PMID 9450909, PMID 9652903, PMID 10670762, PMID 10602113, PMID 10852465, PMID 10843173, PMID 10721678, PMID 12107262, PMID 12793612, PMID 17063144